Reaction: O-phospho-L-seryl-[protein] + ADP = L-seryl-[protein] + ATP
Not balanced or not checked.

The same reaction in each source database:
- Rhea: L-seryl-[protein] + ATP = O-phospho-L-seryl-[protein] + ADP + H(+)

Names: non-specific serine/threonine protein kinase; cAMP-dependent protein kinase; cGMP-dependent protein kinase; protein kinase C; calcium/calmodulin-dependent protein kinase; polo kinase; cyclin-dependent kinase; mitogen-activated protein kinase; mitogen-activated protein kinase kinase kinase; NEK6-subfamily protein kinase; CRIK-subfamily protein kinase; MASTL-subfamily protein kinase; MAST-subfamily kinase; NEK9 subfamily protein kinase; ROCK-subfamily protein kinase; dual-specificity kinase; mitogen-activated protein kinase kinase
EC numbers: 2.7.11.1 (non-specific serine/threonine protein kinase); 2.7.11.11 (cAMP-dependent protein kinase); 2.7.11.12 (cGMP-dependent protein kinase); 2.7.11.13 (protein kinase C); 2.7.11.17 (calcium/calmodulin-dependent protein kinase); 2.7.11.21 (polo kinase); 2.7.11.22 (cyclin-dependent kinase); 2.7.11.24 (mitogen-activated protein kinase); 2.7.11.25 (mitogen-activated protein kinase kinase kinase); 2.7.11.34 (NEK6-subfamily protein kinase); 2.7.11.35 (CRIK-subfamily protein kinase); 2.7.11.36 (MASTL-subfamily protein kinase); 2.7.11.37 (MAST-subfamily kinase); 2.7.11.38 (NEK9 subfamily protein kinase); 2.7.11.39 (ROCK-subfamily protein kinase); 2.7.12.1 (dual-specificity kinase); 2.7.12.2 (mitogen-activated protein kinase kinase)
Source identifiers: Rhea 17989
MetaNetX MNXR165918
